LAMP2
Organism: Homo sapiens
Protein name: Lysosome-associated membrane glycoprotein 2

Ligands in cell-cell communication lists:
1. AMELX (Amelogenin, X isoform): listed by LIANA consensus, NicheNet v2, connectomeDB2020; secreted ligand; PMID 17708745
2. AMELY (Amelogenin, Y isoform): listed by LIANA consensus, NicheNet v2, connectomeDB2020; secreted ligand; PMID 17708745